Reaction: 100 diphosphate (MNXM11) + Lysylphophatidylglycerol (MNXM19131) + 100 AMP (MNXM728294) = 100 L-lysine (MNXM1364268) + Phosphatidylglycerol B subtils (MNXM163555) + 100 ATP (MNXM3)
Not balanced or not checked.
Compounds:
- diphosphate (MNXM11; chebi:33019), HO7P2, charge -3, SMILES [H]OP(=O)([O-])OP(=O)([O-])[O-]
- Lysylphophatidylglycerol (MNXM19131; biggM:lysylpgly_BS)
- AMP (MNXM728294; chebi:456215), C10H12N5O7P, charge -2, SMILES NC1=NC=NC2=C1N=CN2[C@@H]1O[C@H](COP(=O)([O-])[O-])[C@@H](O)[C@H]1O
- L-lysine (MNXM1364268; chebi:32551), C6H15N2O2, charge 1, SMILES [NH3+]CCCC[C@H]([NH3+])C(=O)[O-]
- Phosphatidylglycerol B subtils (MNXM163555; biggM:pgly_BS)
- ATP (MNXM3; chebi:30616), C10H12N5O13P3, charge -4, SMILES NC1=NC=NC2=C1N=CN2[C@@H]1O[C@H](COP(=O)([O-])OP(=O)([O-])OP(=O)([O-])[O-])[C@@H](O)[C@H]1O

The same reaction in each source database:
- BiGG: AMP C10H12N5O7P + H+ + Diphosphate + 0.01 Lysylphophatidylglycerol C4336H8572N200O1100P100 = ATP C10H12N5O13P3 + L-Lysine + 0.01 Phosphatidylglycerol  B subtils  C3736H7272O1000P100

Names: Lysylphosphatidylglycerol synthesis

Source identifiers: BiGG LYSLG_BS
MetaNetX MNXR143203
